Reaction: NADH (MNXM10) + H(+) (MNXM1) + 15-oxo-(5S,6R)-dihydroxy-(7E,9E,11Z,13E)-eicosatetraenoate (MNXM734316) = lipoxin A4 (MNXM12129) + NAD(+) (MNXM8)
Mass and charge balanced.
Compounds:
- NADH (MNXM10; chebi:57945), C21H27N7O14P2, charge -2, SMILES NC(=O)C1=CN([C@@H]2O[C@H](COP(=O)([O-])OP(=O)([O-])OC[C@H]3O[C@@H](N4C=NC5=C4N=CN=C5N)[C@H](O)[C@@H]3O)[C@@H](O)[C@H]2O)C=CC1
- H(+) (MNXM1; mnx:PROTON), H, charge 1, SMILES [H+]
- 15-oxo-(5S,6R)-dihydroxy-(7E,9E,11Z,13E)-eicosatetraenoate (MNXM734316; chebi:78311), C20H29O5, charge -1, SMILES CCCCCC(=O)/C=C/C=C\C=C\C=C\[C@@H](O)[C@@H](O)CCCC(=O)[O-]
- lipoxin A4 (MNXM12129; chebi:67026), C20H31O5, charge -1, SMILES CCCCC[C@H](O)/C=C/C=C\C=C\C=C\[C@@H](O)[C@@H](O)CCCC(=O)[O-]
- NAD(+) (MNXM8; chebi:57540), C21H26N7O14P2, charge -1, SMILES NC(=O)C1=CC=C[N+]([C@@H]2O[C@H](COP(=O)([O-])OP(=O)([O-])OC[C@H]3O[C@@H](N4C=NC5=C4N=CN=C5N)[C@H](O)[C@@H]3O)[C@@H](O)[C@H]2O)=C1

The same reaction in each source database:
- MetaCyc: lipoxin A4 + NAD+ => 15-oxolipoxin A4 + NADH + H+
- Rhea: lipoxin A4 + NAD(+) = 15-oxo-(5S,6R)-dihydroxy-(7E,9E,11Z,13E)-eicosatetraenoate + NADH + H(+)

Names: 15-hydroxyprostaglandin dehydrogenase (NAD(+))
EC numbers: 1.1.1.141 (15-hydroxyprostaglandin dehydrogenase (NAD(+)))
Source identifiers: MetaCyc RXN-22263, Rhea 41572
MetaNetX MNXR168021
